1-bromo-2,4-dinitrobenzene
Homo sapiens, Comparative Toxicogenomics Database, MeSH C011688

1-bromo-2,4-dinitrobenzene results in increased expression of protein:
- NFE2L2 (PMID 26022718)

Effects on cell and tissue processes:
- 1-bromo-2,4-dinitrobenzene results in decreased cell population proliferation, in Keratinocytes, Cell Line, Transformed (PMID 26022718)
- 1-bromo-2,4-dinitrobenzene results in decreased glutathione biosynthetic process, in Keratinocytes, Cell Line, Transformed (PMID 26022718)
